FMN regulon
Yersinia pestis KIM, RegPrecise 3

Biological process: Riboflavin biosynthesis
Effector: Flavin mononucleotide
Regulator family: RF00050
Regulog: FMN - Enterobacteriales
Regulator type: RNA regulatory element
Size: 1 genes in 1 operons
Method: comparative genomics reconstruction; positions are relative to the first gene's start codon

Regulated operons:
Operon ribB
  Element: CGGTATCTGCCGGGC... at -243 (score 111.8)
  ribB (y3520): 3,4-dihydroxy-2-butanone 4-phosphate synthase
